# Taxusin
KEGG compound C20152
Also called: Taxa-4(20),11-diene-5alpha,9alpha,10beta,13alpha-tetrayl tetraacetate

Properties
  Formula: C28H40O8
  Exact mass: 504.2723
  Mol weight: 504.61

Reactions
  Taxusin + [Reduced NADPH---hemoprotein reductase] + Oxygen <=> 7beta-Hydroxytaxusin + [Oxidized NADPH---hemoprotein reductase] + H2O (R09868, EC 1.14.14.182, 1.14.13.147)
  Taxusin + [Reduced NADPH---hemoprotein reductase] + Oxygen <=> 2alpha-Hydroxytaxusin + [Oxidized NADPH---hemoprotein reductase] + H2O (R13019, EC 1.14.14.183)

Cross-references
  CAS: 19605-80-2
  PubChem: 135626612
  KNApSAcK: C00036221
